MNXR120674: reaction in the MetaNetX namespace

Reaction: 5-Methoxybenzimidazole + S-adenosyl-L-homocysteine + H(+) = 5-hydroxybenzimidazole + S-adenosyl-L-methionine
Mass and charge balanced.
Compounds:
- 5-Methoxybenzimidazole (MNXM1100406; keggC:C22450), C8H8N2O, charge 0, SMILES COC1=CC2=C(C=C1)NC=N2
- S-adenosyl-L-homocysteine (MNXM1102167; chebi:57856), C14H20N6O5S, charge 0, SMILES NC1=NC=NC2=C1N=CN2[C@@H]1O[C@H](CSCC[C@H]([NH3+])C(=O)[O-])[C@@H](O)[C@H]1O
- H(+) (MNXM1; mnx:PROTON), H, charge 1, SMILES [H+]
- 5-hydroxybenzimidazole (MNXM1105097; chebi:137404), C7H6N2O, charge 0, SMILES OC1=CC=C2NC=NC2=C1
- S-adenosyl-L-methionine (MNXM1363767; chebi:59789), C15H23N6O5S, charge 1, SMILES C[S+](CC[C@H]([NH3+])C(=O)[O-])C[C@H]1O[C@@H](N2C=NC3=C2N=CN=C3N)[C@H](O)[C@@H]1O
EC numbers: 2.1.1.-; 2.1.1.M9

The same reaction in each source database:
- KEGG R12854: S-Adenosyl-L-methionine + 5-Hydroxybenzimidazole <=> S-Adenosyl-L-homocysteine + 5-Methoxybenzimidazole
- MetaCyc RXN-17123: S-adenosyl-L-methionine + 5-hydroxybenzimidazole => 5-methoxybenzimidazole + S-adenosyl-L-homocysteine + H+
- ModelSEED rxn48547: S-Adenosyl-L-methionine + 1H-benzimidazol-5-ol = S-Adenosyl-homocysteine + H+ + 5-methoxy-benzimidazole
